Z-12-hydroxyjasmonate (cpd22921) in ModelSEED biochemistry

formula C12H17O4, charge -1, mass 226.0; SMILES O=C([O-])C[C@H]1CCC(=O)[C@H]1C/C=C\CCO; InChIKey RZGFUGXQKMEMOO-SZXTZRQCSA-M

Synonyms: (+)-12-hydroxy-7-isojasmonate; cis-12-OHJA; cis-12-hydroxy-JA; cis-12-hydroxyjasmonate; cis-12-hydroxyjasmonic acid; cis-tuberonic acid; tuberonate; {(1R,2S)-2-[(2Z)-5-hydroxypent-2-en-1-yl]-3-oxocyclopentyl}acetate

MetaCyc CPD-11260; ChEBI 136182

Formed in:
- H2O + (+)-7-Isojasmonic acid <=> 2 H+ + Z-12-hydroxyjasmonate (rxn37021)
- H2O + (3R, 7S)-12-OH-JA-Ile <=> L-Isoleucine + Z-12-hydroxyjasmonate (rxn44634)
Consumed in:
- 3-phosphoadenylylsulfate + Z-12-hydroxyjasmonate <=> Adenosine 3-5-bisphosphate + H+ + cis-12-sulfojasmonate (rxn42498, EC 2.8.2.39)
- UDP-glucose + Z-12-hydroxyjasmonate <=> UDP + H+ + cis-12-hydroxyjasmonate 12-O-beta-D-glucoside (rxn46878)